# Octopamine
KEGG compound C04227
Also called: 1-(4-Hydroxyphenyl)-2-aminoethanol; p-Hydroxyphenylethanolamine

## Properties
  Formula: C8H11NO2
  Exact mass: 153.0790
  Mol weight: 153.18

## Reactions
  Octopamine <=> 4-Hydroxyphenylacetaldehyde + Ammonia (R03358, EC 4.2.1.87)

## Pathways
  Neuroactive ligand-receptor interaction (map04080)

## Classification
  Anatomical Therapeutic Chemical (ATC) classification > C CARDIOVASCULAR SYSTEM > C01 CARDIAC THERAPY > C01C CARDIAC STIMULANTS EXCL. CARDIAC GLYCOSIDES > C01CA Adrenergic and dopaminergic agents > C01CA18 Octopamine
  Drug groups > Cardiovascular agent > DG01703  Cardiotonic > DG01702  Phenethylamine cardiotonic > DG00225  Octopamine
  Drug groups > Cardiovascular agent > DG01703  Cardiotonic > DG01699  Catecholamine cardiotonic > DG00225  Octopamine

## Comment
  ATC code: C01CA18
  Drug group: DG00225

## Cross-references
  CAS: 104-14-3
  PubChem: 6898
  ChEBI: 17134 44715
  KNApSAcK: C00001425
  PDB-CCD: OTR[PDBj]
  NIKKAJI: J5.024E
